Reaction: NADPH + O2 + 9-cis-Retinoic acid <-> H+ + H2O + NADP+ + 9-cis-4-Hydroxyretinoic acid (SABIO-RK)

Homo sapiens: With NADH or NADPH as one donor, and incorporation of one atom of oxygen (EC 1.14.13), CYP26A1 (O43174). Source: Identification of Tazarotenic Acid as the First Xenobiotic Substrate of Human Retinoic Acid Hydroxylase CYP26A1 and CYP26B1 (PMID 26937021).
  - NADPH + 9-cis-Retinoic acid + O2 => H2O + 9-cis-4-Hydroxyretinoic acid + H+ + NADP+; tissue HEK-293 cell; inhibited by Tamibarotene
  - 9-cis-Retinoic acid + NADPH + O2 => NADP+ + 9-cis-4-Hydroxyretinoic acid + H2O + H+; tissue HEK-293 cell; inhibited by Am 580
  - 9-cis-Retinoic acid + O2 + NADPH => H2O + NADP+ + 9-cis-4-Hydroxyretinoic acid + H+; tissue HEK-293 cell; inhibited by BMS753
  - 9-cis-Retinoic acid + O2 + NADPH => H+ + NADP+ + H2O + 9-cis-4-Hydroxyretinoic acid; tissue HEK-293 cell; inhibited by BMS961
  - O2 + NADPH + 9-cis-Retinoic acid => H2O + H+ + NADP+ + 9-cis-4-Hydroxyretinoic acid; tissue HEK-293 cell; inhibited by Tazarotenic acid
  - NADPH + 9-cis-Retinoic acid + O2 => 9-cis-4-Hydroxyretinoic acid + H+ + NADP+ + H2O; tissue HEK-293 cell; inhibited by Arotinoid acid
Homo sapiens: With NADH or NADPH as one donor, and incorporation of one atom of oxygen (EC 1.14.13), CYP26B1 (Q9NR63). Source: Identification of Tazarotenic Acid as the First Xenobiotic Substrate of Human Retinoic Acid Hydroxylase CYP26A1 and CYP26B1 (PMID 26937021).
  - NADPH + 9-cis-Retinoic acid + O2 => NADP+ + H+ + 9-cis-4-Hydroxyretinoic acid + H2O; tissue liver; inhibited by Tamibarotene
  - NADPH + 9-cis-Retinoic acid + O2 => NADP+ + H+ + 9-cis-4-Hydroxyretinoic acid + H2O; tissue liver; inhibited by Am 580
  - NADPH + 9-cis-Retinoic acid + O2 => H2O + H+ + NADP+ + 9-cis-4-Hydroxyretinoic acid; tissue liver; inhibited by BMS753
  - 9-cis-Retinoic acid + NADPH + O2 => H2O + 9-cis-4-Hydroxyretinoic acid + NADP+ + H+; tissue liver; inhibited by BMS961
  - NADPH + 9-cis-Retinoic acid + O2 => NADP+ + H+ + H2O + 9-cis-4-Hydroxyretinoic acid; tissue liver; inhibited by Tazarotenic acid
  - NADPH + 9-cis-Retinoic acid + O2 => 9-cis-4-Hydroxyretinoic acid + H+ + H2O + NADP+; tissue liver; inhibited by Arotinoid acid